pirinixic acid (part 8 of 8)
Homo sapiens, Comparative Toxicogenomics Database, MeSH C006253

- [pirinixic acid binds to and results in increased activity of PPARA protein] which results in increased expression of RPS6KL1 mRNA (PMID 19710929)
- [pirinixic acid binds to and results in increased activity of PPARA protein] which results in increased expression of RRN3 mRNA (PMID 19710929)
- [pirinixic acid binds to and results in increased activity of PPARA protein] which results in increased expression of RSAD1 mRNA (PMID 19710929)
- [pirinixic acid binds to and results in increased activity of PPARA protein] which results in increased expression of RSPH1 mRNA (PMID 19710929)
- [pirinixic acid binds to and results in increased activity of PPARA protein] which results in increased expression of RSPH4A mRNA (PMID 19710929)
- [pirinixic acid binds to and results in increased activity of PPARA protein] which results in increased expression of RWDD2A mRNA (PMID 19710929)
- [pirinixic acid binds to and results in increased activity of PPARA protein] which results in increased expression of SASS6 mRNA (PMID 19710929)
- [pirinixic acid binds to and results in increased activity of PPARA protein] which results in increased expression of SCAMP1 mRNA (PMID 19710929)
- [pirinixic acid binds to and results in increased activity of PPARA protein] which results in increased expression of SCHIP1 mRNA (PMID 19710929)
- [pirinixic acid binds to and results in increased activity of PPARA protein] which results in increased expression of SCT mRNA (PMID 19710929)
- [pirinixic acid binds to and results in increased activity of PPARA protein] which results in increased expression of SEC14L4 mRNA (PMID 19710929)
- [pirinixic acid binds to and results in increased activity of PPARA protein] which results in increased expression of SEC16B mRNA (PMID 19710929)
- [pirinixic acid binds to and results in increased activity of PPARA protein] which results in increased expression of SEC24D mRNA (PMID 19710929)
- [pirinixic acid binds to and results in increased activity of PPARA protein] which results in increased expression of SELENOI mRNA (PMID 19710929)
- [pirinixic acid binds to and results in increased activity of PPARA protein] which results in increased expression of SEMA5A mRNA (PMID 19710929)
- [pirinixic acid binds to and results in increased activity of PPARA protein] which results in increased expression of SGO2 mRNA (PMID 19710929)
- [pirinixic acid binds to and results in increased activity of PPARA protein] which results in increased expression of SH2B3 mRNA (PMID 19710929)
- [pirinixic acid binds to and results in increased activity of PPARA protein] which results in increased expression of SHROOM1 mRNA (PMID 19710929)
- [pirinixic acid binds to and results in increased activity of PPARA protein] which results in increased expression of SHROOM2 mRNA (PMID 19710929)
- [pirinixic acid binds to and results in increased activity of PPARA protein] which results in increased expression of SIX3 mRNA (PMID 19710929)
- [pirinixic acid binds to and results in increased activity of PPARA protein] which results in increased expression of SLC19A3 mRNA (PMID 19710929)
- [pirinixic acid binds to and results in increased activity of PPARA protein] which results in increased expression of SLC1A4 mRNA (PMID 19710929)
- [pirinixic acid binds to and results in increased activity of PPARA protein] which results in increased expression of SLC20A1 mRNA (PMID 19710929)
- [pirinixic acid binds to and results in increased activity of PPARA protein] which results in increased expression of SLC23A1 mRNA (PMID 19710929)
- [pirinixic acid binds to and results in increased activity of PPARA protein] which results in increased expression of SLC25A12 mRNA (PMID 19710929)
- [pirinixic acid binds to and results in increased activity of PPARA protein] which results in increased expression of SLC25A33 mRNA (PMID 19710929)
- [pirinixic acid binds to and results in increased activity of PPARA protein] which results in increased expression of SLC25A37 mRNA (PMID 19710929)
- [pirinixic acid binds to and results in increased activity of PPARA protein] which results in increased expression of SLC29A3 mRNA (PMID 19710929)
- [pirinixic acid binds to and results in increased activity of PPARA protein] which results in increased expression of SLC30A10 mRNA (PMID 19710929)
- [pirinixic acid binds to and results in increased activity of PPARA protein] which results in increased expression of SLC38A4 mRNA (PMID 19710929)
- [pirinixic acid binds to and results in increased activity of PPARA protein] which results in increased expression of SLC39A7 mRNA (PMID 19710929)
- [pirinixic acid binds to and results in increased activity of PPARA protein] which results in increased expression of SLC45A3 mRNA (PMID 19710929)
- [pirinixic acid binds to and results in increased activity of PPARA protein] which results in increased expression of SLC4A4 mRNA (PMID 19710929)
- [pirinixic acid binds to and results in increased activity of PPARA protein] which results in increased expression of SLC51B mRNA (PMID 19710929)
- [pirinixic acid binds to and results in increased activity of PPARA protein] which results in increased expression of SLC6A14 mRNA (PMID 19710929)
- [pirinixic acid binds to and results in increased activity of PPARA protein] which results in increased expression of SLC7A5 mRNA (PMID 19710929)
- [pirinixic acid binds to and results in increased activity of PPARA protein] which results in increased expression of SLC7A7 mRNA (PMID 19710929)
- [pirinixic acid binds to and results in increased activity of PPARA protein] which results in increased expression of SLFN13 mRNA (PMID 19710929)
- [pirinixic acid binds to and results in increased activity of PPARA protein] which results in increased expression of SLMAP mRNA (PMID 19710929)
- [pirinixic acid binds to and results in increased activity of PPARA protein] which results in increased expression of SLU7 mRNA (PMID 19710929)
- [pirinixic acid binds to and results in increased activity of PPARA protein] which results in increased expression of SMG1 mRNA (PMID 19710929)
- [pirinixic acid binds to and results in increased activity of PPARA protein] which results in increased expression of SNX33 mRNA (PMID 19710929)
- [pirinixic acid binds to and results in increased activity of PPARA protein] which results in increased expression of SPATS2L mRNA (PMID 19710929)
- [pirinixic acid binds to and results in increased activity of PPARA protein] which results in increased expression of SPEN mRNA (PMID 19710929)
- [pirinixic acid binds to and results in increased activity of PPARA protein] which results in increased expression of SPINT1 mRNA (PMID 19710929)
- [pirinixic acid binds to and results in increased activity of PPARA protein] which results in increased expression of SPINT2 mRNA (PMID 19710929)
- [pirinixic acid binds to and results in increased activity of PPARA protein] which results in increased expression of SPTBN2 mRNA (PMID 19710929)
- [pirinixic acid binds to and results in increased activity of PPARA protein] which results in increased expression of SQSTM1 mRNA (PMID 19710929)
- [pirinixic acid binds to and results in increased activity of PPARA protein] which results in increased expression of SRPX mRNA (PMID 19710929)
- [pirinixic acid binds to and results in increased activity of PPARA protein] which results in increased expression of SRRM1 mRNA (PMID 19710929)
- [pirinixic acid binds to and results in increased activity of PPARA protein] which results in increased expression of SSH1 mRNA (PMID 19710929)
- [pirinixic acid binds to and results in increased activity of PPARA protein] which results in increased expression of ST6GALNAC3 mRNA (PMID 19710929)
- [pirinixic acid binds to and results in increased activity of PPARA protein] which results in increased expression of ST6GALNAC4 mRNA (PMID 19710929)
- [pirinixic acid binds to and results in increased activity of PPARA protein] which results in increased expression of STAU1 mRNA (PMID 19710929)
- [pirinixic acid binds to and results in increased activity of PPARA protein] which results in increased expression of STK39 mRNA (PMID 19710929)
- [pirinixic acid binds to and results in increased activity of PPARA protein] which results in increased expression of STRIP1 mRNA (PMID 19710929)
- [pirinixic acid binds to and results in increased activity of PPARA protein] which results in increased expression of SUCNR1 mRNA (PMID 19710929)
- [pirinixic acid binds to and results in increased activity of PPARA protein] which results in increased expression of SUDS3 mRNA (PMID 19710929)
- [pirinixic acid binds to and results in increased activity of PPARA protein] which results in increased expression of SULT1B1 mRNA (PMID 19710929)
- [pirinixic acid binds to and results in increased activity of PPARA protein] which results in increased expression of SULT1E1 mRNA (PMID 19710929)
- [pirinixic acid binds to and results in increased activity of PPARA protein] which results in increased expression of SYT12 mRNA (PMID 19710929)
- [pirinixic acid binds to and results in increased activity of PPARA protein] which results in increased expression of SYT17 mRNA (PMID 19710929)
- [pirinixic acid binds to and results in increased activity of PPARA protein] which results in increased expression of SYTL4 mRNA (PMID 19710929)
- [pirinixic acid binds to and results in increased activity of PPARA protein] which results in increased expression of TBX15 mRNA (PMID 19710929)
- [pirinixic acid binds to and results in increased activity of PPARA protein] which results in increased expression of TBXAS1 mRNA (PMID 19710929)
- [pirinixic acid binds to and results in increased activity of PPARA protein] which results in increased expression of TERF2 mRNA (PMID 19710929)
- [pirinixic acid binds to and results in increased activity of PPARA protein] which results in increased expression of TFRC mRNA (PMID 19710929)
- [pirinixic acid binds to and results in increased activity of PPARA protein] which results in increased expression of TGFA mRNA (PMID 19710929)
- [pirinixic acid binds to and results in increased activity of PPARA protein] which results in increased expression of TGIF1 mRNA (PMID 19710929)
- [pirinixic acid binds to and results in increased activity of PPARA protein] which results in increased expression of THBS1 mRNA (PMID 19710929)
- [pirinixic acid binds to and results in increased activity of PPARA protein] which results in increased expression of THBS2 mRNA (PMID 19710929)
- [pirinixic acid binds to and results in increased activity of PPARA protein] which results in increased expression of THNSL1 mRNA (PMID 19710929)
- [pirinixic acid binds to and results in increased activity of PPARA protein] which results in increased expression of THRB mRNA (PMID 19710929)
- [pirinixic acid binds to and results in increased activity of PPARA protein] which results in increased expression of THSD7A mRNA (PMID 19710929)
- [pirinixic acid binds to and results in increased activity of PPARA protein] which results in increased expression of TIMM10B mRNA (PMID 19710929)
- [pirinixic acid binds to and results in increased activity of PPARA protein] which results in increased expression of TKT mRNA (PMID 19710929)
- [pirinixic acid binds to and results in increased activity of PPARA protein] which results in increased expression of TMCO2 mRNA (PMID 19710929)
- [pirinixic acid binds to and results in increased activity of PPARA protein] which results in increased expression of TMCO6 mRNA (PMID 19710929)
- [pirinixic acid binds to and results in increased activity of PPARA protein] which results in increased expression of TMEFF1 mRNA (PMID 19710929)
- [pirinixic acid binds to and results in increased activity of PPARA protein] which results in increased expression of TMEM128 mRNA (PMID 19710929)
- [pirinixic acid binds to and results in increased activity of PPARA protein] which results in increased expression of TMEM135 mRNA (PMID 19710929)
- [pirinixic acid binds to and results in increased activity of PPARA protein] which results in increased expression of TMEM139 mRNA (PMID 19710929)
- [pirinixic acid binds to and results in increased activity of PPARA protein] which results in increased expression of TMEM140 mRNA (PMID 19710929)
- [pirinixic acid binds to and results in increased activity of PPARA protein] which results in increased expression of TMEM161A mRNA (PMID 19710929)
- [pirinixic acid binds to and results in increased activity of PPARA protein] which results in increased expression of TMEM185A mRNA (PMID 19710929)
- [pirinixic acid binds to and results in increased activity of PPARA protein] which results in increased expression of TMEM214 mRNA (PMID 19710929)
- [pirinixic acid binds to and results in increased activity of PPARA protein] which results in increased expression of TMEM97 mRNA (PMID 19710929)
- [pirinixic acid binds to and results in increased activity of PPARA protein] which results in increased expression of TNFRSF1B mRNA (PMID 19710929)
- [pirinixic acid binds to and results in increased activity of PPARA protein] which results in increased expression of TNFRSF21 mRNA (PMID 19710929)
- [pirinixic acid binds to and results in increased activity of PPARA protein] which results in increased expression of TNNI1 mRNA (PMID 19710929)
- [pirinixic acid binds to and results in increased activity of PPARA protein] which results in increased expression of TOE1 mRNA (PMID 19710929)
- [pirinixic acid binds to and results in increased activity of PPARA protein] which results in increased expression of TOMM40L mRNA (PMID 19710929)
- [pirinixic acid binds to and results in increased activity of PPARA protein] which results in increased expression of TRAF3IP2 mRNA (PMID 19710929)
- [pirinixic acid binds to and results in increased activity of PPARA protein] which results in increased expression of TRIB2 mRNA (PMID 19710929)
- [pirinixic acid binds to and results in increased activity of PPARA protein] which results in increased expression of TRIM27 mRNA (PMID 19710929)
- [pirinixic acid binds to and results in increased activity of PPARA protein] which results in increased expression of TRMT11 mRNA (PMID 19710929)
- [pirinixic acid binds to and results in increased activity of PPARA protein] which results in increased expression of TRPC6 mRNA (PMID 19710929)
- [pirinixic acid binds to and results in increased activity of PPARA protein] which results in increased expression of TSHB mRNA (PMID 19710929)
- [pirinixic acid binds to and results in increased activity of PPARA protein] which results in increased expression of TSKU mRNA (PMID 19710929)
- [pirinixic acid binds to and results in increased activity of PPARA protein] which results in increased expression of TTC29 mRNA (PMID 19710929)
- [pirinixic acid binds to and results in increased activity of PPARA protein] which results in increased expression of TTC7A mRNA (PMID 19710929)
- [pirinixic acid binds to and results in increased activity of PPARA protein] which results in increased expression of TTC7B mRNA (PMID 19710929)
- [pirinixic acid binds to and results in increased activity of PPARA protein] which results in increased expression of TTC8 mRNA (PMID 19710929)
- [pirinixic acid binds to and results in increased activity of PPARA protein] which results in increased expression of TTF2 mRNA (PMID 19710929)
- [pirinixic acid binds to and results in increased activity of PPARA protein] which results in increased expression of TTLL4 mRNA (PMID 19710929)
- [pirinixic acid binds to and results in increased activity of PPARA protein] which results in increased expression of TTLL5 mRNA (PMID 19710929)
- [pirinixic acid binds to and results in increased activity of PPARA protein] which results in increased expression of TTLL7 mRNA (PMID 19710929)
- [pirinixic acid binds to and results in increased activity of PPARA protein] which results in increased expression of TUBE1 mRNA (PMID 19710929)
- [pirinixic acid binds to and results in increased activity of PPARA protein] which results in increased expression of TUSC1 mRNA (PMID 19710929)
- [pirinixic acid binds to and results in increased activity of PPARA protein] which results in increased expression of TUT4 mRNA (PMID 19710929)
- [pirinixic acid binds to and results in increased activity of PPARA protein] which results in increased expression of TXNRD1 mRNA (PMID 19710929)
- [pirinixic acid binds to and results in increased activity of PPARA protein] which results in increased expression of UBN2 mRNA (PMID 19710929)
- [pirinixic acid binds to and results in increased activity of PPARA protein] which results in increased expression of UCHL1 mRNA (PMID 19710929)
- [pirinixic acid binds to and results in increased activity of PPARA protein] which results in increased expression of UHMK1 mRNA (PMID 19710929)
- [pirinixic acid binds to and results in increased activity of PPARA protein] which results in increased expression of USP13 mRNA (PMID 19710929)
- [pirinixic acid binds to and results in increased activity of PPARA protein] which results in increased expression of VEGFB mRNA (PMID 19710929)
- [pirinixic acid binds to and results in increased activity of PPARA protein] which results in increased expression of VLDLR mRNA (PMID 19710929)
- [pirinixic acid binds to and results in increased activity of PPARA protein] which results in increased expression of VMP1 mRNA (PMID 19710929)
- [pirinixic acid binds to and results in increased activity of PPARA protein] which results in increased expression of VRTN mRNA (PMID 19710929)
- [pirinixic acid binds to and results in increased activity of PPARA protein] which results in increased expression of VSTM2L mRNA (PMID 19710929)
- [pirinixic acid binds to and results in increased activity of PPARA protein] which results in increased expression of WDR53 mRNA (PMID 19710929)
- [pirinixic acid binds to and results in increased activity of PPARA protein] which results in increased expression of WFS1 mRNA (PMID 19710929)
- [pirinixic acid binds to and results in increased activity of PPARA protein] which results in increased expression of WNK4 mRNA (PMID 19710929)
- [pirinixic acid binds to and results in increased activity of PPARA protein] which results in increased expression of WNT5A mRNA (PMID 19710929)
- [pirinixic acid binds to and results in increased activity of PPARA protein] which results in increased expression of WNT7A mRNA (PMID 19710929)
- [pirinixic acid binds to and results in increased activity of PPARA protein] which results in increased expression of WRN mRNA (PMID 19710929)
- [pirinixic acid binds to and results in increased activity of PPARA protein] which results in increased expression of WSB1 mRNA (PMID 19710929)
- [pirinixic acid binds to and results in increased activity of PPARA protein] which results in increased expression of WWC1 mRNA (PMID 19710929)
- [pirinixic acid binds to and results in increased activity of PPARA protein] which results in increased expression of XDH mRNA (PMID 19710929)
- [pirinixic acid binds to and results in increased activity of PPARA protein] which results in increased expression of XK mRNA (PMID 19710929)
- [pirinixic acid binds to and results in increased activity of PPARA protein] which results in increased expression of XPC mRNA (PMID 19710929)
- [pirinixic acid binds to and results in increased activity of PPARA protein] which results in increased expression of ZBTB33 mRNA (PMID 19710929)
- [pirinixic acid binds to and results in increased activity of PPARA protein] which results in increased expression of ZBTB9 mRNA (PMID 19710929)
- [pirinixic acid binds to and results in increased activity of PPARA protein] which results in increased expression of ZCCHC17 mRNA (PMID 19710929)
- [pirinixic acid binds to and results in increased activity of PPARA protein] which results in increased expression of ZDBF2 mRNA (PMID 19710929)
- [pirinixic acid binds to and results in increased activity of PPARA protein] which results in increased expression of ZDHHC13 mRNA (PMID 19710929)
- [pirinixic acid binds to and results in increased activity of PPARA protein] which results in increased expression of ZFAND2A mRNA (PMID 19710929)
- [pirinixic acid binds to and results in increased activity of PPARA protein] which results in increased expression of ZNF286A mRNA (PMID 19710929)
- [pirinixic acid binds to and results in increased activity of PPARA protein] which results in increased expression of ZNF292 mRNA (PMID 19710929)
- [pirinixic acid binds to and results in increased activity of PPARA protein] which results in increased expression of ZNF354A mRNA (PMID 19710929)
- [pirinixic acid binds to and results in increased activity of PPARA protein] which results in increased expression of ZNF518B mRNA (PMID 19710929)
- [pirinixic acid binds to and results in increased activity of PPARA protein] which results in increased expression of ZNF575 mRNA (PMID 19710929)
- [pirinixic acid binds to and results in increased activity of PPARA protein] which results in increased expression of ZNF624 mRNA (PMID 19710929)
- [pirinixic acid binds to and results in increased activity of PPARA protein] which results in increased expression of ZNF710 mRNA (PMID 19710929)
- [pirinixic acid binds to and results in increased activity of PPARA protein] which results in increased expression of ZP2 mRNA (PMID 19710929)
- [pirinixic acid binds to and results in increased activity of PPARA protein] which results in increased expression of ZSCAN18 mRNA (PMID 19710929)
- [pirinixic acid co-treated with Alitretinoin co-treated with PPARA protein co-treated with RXRA protein] results in decreased expression of UGDH mRNA (PMID 16292757)
- pirinixic acid inhibits the reaction [1,3-dichloro-2-propanol results in decreased expression of PPARA protein] (PMID 36805544)
- pirinixic acid promotes the reaction [PPARA protein binds to PPARGC1A protein] (PMID 20123618)
- pirinixic acid promotes the reaction [PPARA protein results in increased expression of PTGS2 mRNA] (PMID 11840453)
- PPARA protein affects the susceptibility to pirinixic acid (PMID 17690133)
- [Calcitriol co-treated with pirinixic acid] results in increased expression of PPARD mRNA (PMID 19667161)
- N-(2-cyclohexyloxy-4-nitrophenyl)methanesulfonamide inhibits the reaction [pirinixic acid results in increased expression of PPARG mRNA] (PMID 11840453)
- nimesulide inhibits the reaction [pirinixic acid promotes the reaction [PPARG protein results in increased expression of PTGS2 mRNA]] (PMID 11840453)
- nimesulide inhibits the reaction [pirinixic acid results in increased expression of PPARG mRNA] (PMID 11840453)
- pirinixic acid analog binds to and affects the activity of PPARG protein (PMID 17610302)
- pirinixic acid analog binds to and results in increased activity of PPARG protein (PMID 18275039, 20307981)
- pirinixic acid binds to and results in increased activity of PPARG protein (PMID 17610302, 18275039, 20307981)
- pirinixic acid inhibits the reaction [Lipopolysaccharides results in decreased expression of PPARG mRNA] (PMID 12604364)
- pirinixic acid promotes the reaction [PPARG protein results in increased expression of PTGS2 mRNA] (PMID 11840453)
- nimesulide inhibits the reaction [pirinixic acid results in increased expression of PTGS2 mRNA] (PMID 11840453)
- nimesulide inhibits the reaction [pirinixic acid results in increased expression of PTGS2 protein] (PMID 11840453)
- pirinixic acid inhibits the reaction [TNF protein results in increased expression of RIPK2 mRNA] (PMID 19693652)
- [Betulinic Acid co-treated with pirinixic acid] results in decreased expression of RXRA protein (PMID 39067772)
- pirinixic acid inhibits the reaction [Tetradecanoylphorbol Acetate results in increased expression of SPP1 mRNA] (PMID 17360982)
- pirinixic acid inhibits the reaction [Tetradecanoylphorbol Acetate results in increased expression of SPP1 protein] (PMID 17360982)
- pirinixic acid results in increased expression of and results in increased activity of SULT2A1 protein (PMID 15635043)
- Ethanol inhibits the reaction [pirinixic acid results in increased expression of SYP mRNA] (PMID 28385499)
- pirinixic acid inhibits the reaction [Hydrogen Peroxide results in increased expression of TGFB1 mRNA] (PMID 12573136)
- pirinixic acid inhibits the reaction [TNF protein results in increased expression of VCAM1 mRNA] (PMID 19693652)
- [pirinixic acid results in increased activity of UGT1A4 protein] which results in increased glucuronidation of Lamotrigine (PMID 19845433)
- [Calcitriol co-treated with pirinixic acid] results in increased expression of VDR mRNA (PMID 19667161)

Effects on cell and tissue processes:
- pirinixic acid results in increased apoptotic process, in Liver, Cell Line (PMID 37046073)
- pirinixic acid inhibits the reaction [betulonic acid results in decreased cellular metabolic process], in Hepatocytes, Cell Line, Tumor (PMID 39067772)
- pirinixic acid inhibits the reaction [betulonic acid results in decreased cellular metabolic process], in Hep G2 Cells (PMID 39067772)
- pirinixic acid results in increased fatty acid oxidation, in Hepatocytes, Cell Line, Mitochondria (PMID 28903485)
- pirinixic acid results in increased fatty acid transport, in Hepatocytes, Cell Line (PMID 28903485)
- pirinixic acid results in increased lipid droplet formation, in Liver, Cell Line (PMID 37046073)
- pirinixic acid inhibits the reaction [1,3-dichloro-2-propanol results in increased positive regulation of lipid metabolic process], in Hep G2 Cells (PMID 36805544)
- pirinixic acid affects regulation of cellular metabolic process, in Hep G2 Cells (PMID 28965233)
- pirinixic acid affects regulation of mitochondrial membrane potential, in Liver, Cell Line, Mitochondria (PMID 37046073)
